Automatic matches of the figure's words to Homo sapiens gene names (unchecked): PC, PSD2, INS, CDS1

Caption: Phospholipid synthesis pathways. All major phospholipids are highlighted in yellow. Opi3p and Cho2p, highlighted in red, catalyze methylation reactions in the synthesis of PC from PE. PC may also be synthesized via the Kennedy pathway when external choline is taken up through the transporter Hnm1p. PA, phosphatidic acid; DAG, diacylglycerols; TAG, triacylglycerols; CDP-DAG, CDP-diacylglycerol; PI, phosphatidylinositol; Ins, inositol; Ins-3P, inositol 3-phosphate; Gluc-6-P, glucose-6-phosphate; PS, phosphatidylserine; PE, phosphatidylethanolamine; PMME, phosphatidylmonomethylethanolamine; PDME, phosphatidyldimethylethanolamine; PC, phosphatidylcholine; CDP-cho, CDP-choline; Cho-P, choline phosphate; Cho, choline. Adapted from ().
Paper: Carnitine Requires Choline to Exert Physiological Effects in Saccharomyces cerevisiae. Michelle du Plessis, et al. Front Microbiol. 2018;9:1362. PMC6043790, F1
Pathway figure: Phospholipid synthesis pathways
